Reaction: ATP + Gly-Arg-Pro-Arg-Thr-Ser-Ser-Phe <-> ADP + Gly-Arg-Pro-Arg-Thr-Ser-Ser-phosphate-Phe (SABIO-RK)

Homo sapiens: non-specific serine/threonine protein kinase (EC 2.7.11.1), AKT1 (P31749). Source: Molecular basis for the substrate specificity of protein kinase B; comparison with MAPKAP kinase-1 and p70 S6 kinase (PMID 8985174).
  ATP + Gly-Arg-Pro-Arg-Thr-Ser-Ser-Phe => ADP + Gly-Arg-Pro-Arg-Thr-Ser-Ser-phosphate-Phe; rate law Michaelis-Menten; recombinant; pH 7.5, 30 °C; Km(Gly-Arg-Pro-Arg-Thr-Ser-Ser-Phe) 8e-06 M, Vmax 6.417e-06 mol s^-1 g^-1, concentration(ATP) 0.0001 M, concentration(Gly-Arg-Pro-Arg-Thr-Ser-Ser-Phe) 0 to 3e-05 M, concentration(unknown compound) 3.333e-09 M s^-1